Organism: Homo sapiens
Source: HPA subcellular, additional location

Members (2):
- C7orf57, TTBK2

Category: Basal body;Primary cilium;Primary cilium transition zone